A, Outline of the aerobic (Glycolysis and Krebs cycle) and anaerobic (lactic acid fermentation) respiratory pathways depicting the down‐regulation of enzymes involved (shown in red downward arrow) in severe and moderate apnea when compared to control
Identification of dysregulation of atrial proteins in rats with chronic obstructive apnea using two‐dimensional polyacrylamide gel electrophoresis and mass spectrometry. Jacob C. Lux, et al. J Cell Mol Med. 2019 Apr;23(4):3016-3020. PMC6433690, Figure 2

A, Outline of the aerobic (Glycolysis and Krebs cycle) and anaerobic (lactic acid fermentation) respiratory pathways depicting the down‐regulation of enzymes involved (shown in red downward arrow) in severe and moderate apnea when compared to control. The down‐regulated enzymes with an asterisk represents the findings from the 1‐D proteomic results, enzymes with two asterisks represent the findings from the current 2‐D proteomic results and the enzymes with a plus sign are found to be down‐regulated in both 1‐D and 2‐D proteomic analysis. B, Depiction of the β‐oxidation pathway and electron transport chain showing all the enzymes down‐regulated (shown in red downward arrow) in severe and moderate apnea condition when compared to control. The down‐regulated enzymes with an asterisk represents the findings from the 1‐D proteomic results, enzymes with two asterisks represent the findings from the current 2‐D proteomic results and the enzymes with a plus sign are found to be down‐regulated in both 1‐D and 2‐D proteomic analysis

Possible Homo sapiens genes, matched automatically to the figure's text: ATP4B, MT-ATP6, ATP5F1E, FH, ATP5IF1, MT-ATP8
